Type: protein
Organism: Homo sapiens

Curated causal relations that act on it:
- RELA (Transcription factor p65) increases the expression of [this protein] by transcriptional regulation (indirect).
  Evidence (PMID 10049356; Homo sapiens, T-lymphocyte): Here we show thata1,abcl-2homolog up-regulated in primary lymphocytes by different mitogens, represents a novel class of rel/nf-kb-regulated prosurvival genes.

Regulated entity: BCL2A1
Identifier: Q16548
Protein name: Bcl-2-related protein A1